Purine catabolism in Cricetulus griseus
Subsystem of iCHOv1_DG44, a genome-scale metabolic model of Cricetulus griseus. It holds 13 reactions and 4 genes.
The model file names no subsystems; reactions are grouped by the subsystem or pathway that their identifiers have in BiGG, VMH, KEGG or MetaCyc, so a group may be only a fragment of its pathway.

reaction | equation | compartment | EC | gene rule | PMID
r0009: Pyrophosphate phosphohydrolase EC:3.6.1.1 | H2O + Diphosphate → H+ + 2 Phosphate | peroxisome/glyoxysome | 3.6.1.1 | Ppa1 or Lhpp or LOC100756805 | -
XAO2: Xanthine oxidase (hypoxanthine) | H2O + Hypoxanthine + O2 → Hydrogen peroxide + Xanthine | cytosol | 1.17.3.2 | Xdh | -
XAO: Xanthine  oxidase | H2O + O2 + Xanthine → Hydrogen peroxide + Urate | cytosol | 1.17.3.2 | Xdh | -
XAO2x: Xanthine oxidase | H2O + Hypoxanthine + O2 → Hydrogen peroxide + Xanthine | peroxisome/glyoxysome | 1.17.3.2 | Xdh | -
XANDp: Xanthine dehydrogenase, peroxisomal | H2O + NAD+ + Xanthine → H+ + NADH + Urate | peroxisome/glyoxysome | 1.17.1.4 | Xdh | -
XAOx: Xanthine  oxidase,peroxisomal | H2O + O2 + Xanthine → Hydrogen peroxide + Urate | peroxisome/glyoxysome | 1.17.3.2 | Xdh | -
r0047: Adenosine 5-monophosphate phosphohydrolase Purine metabolism EC:3.1.3.5 | AMP + H2O → Adenosine + Phosphate | mitochondria | 3.1.3.5 | - | -
r0051: AMP:pyrophosphate phosphoribosyltransferase Purine metabolism EC:2.4.2.7 | AMP + Diphosphate ⇌ Adenine + 5-Phospho-alpha-D-ribose 1-diphosphate | extracellular space | 2.4.2.8, 2.4.2.7 | - | -
r0809: Facilitated diffusion | Adenosine [cytosol] + Inosine [extracellular space] ⇌ Adenosine [extracellular space] + Inosine [cytosol] | several | - | - | -
r0812: Mitochondrial Carrier (MC) TCDB:2.A.29.20.1 | AMP [peroxisome/glyoxysome] + ATP [cytosol] ⇌ AMP [cytosol] + ATP [peroxisome/glyoxysome] | several | - | - | -
r0853: Facilitated diffusion | ATP [cytosol] + Phosphate [mitochondria] → ATP [mitochondria] + Phosphate [cytosol] | several | - | - | -
r0860: Utilized transport | ADP [cytosol] + ATP [peroxisome/glyoxysome] ⇌ ADP [peroxisome/glyoxysome] + ATP [cytosol] | several | 2.7.4.6 | - | -
RE2888E: RE2888 | Hydrogen peroxide + Urate ⇌ Alloxan + Urea | extracellular space | - | - | -

Genes: Ppa1, Lhpp, LOC100756805, Xdh